Activation of specific nuclear receptors, PPAR-gamma activation leads to Increased, adipogenesis
Key event relationship 1071, AOP-Wiki
Upstream event: Activation of specific nuclear receptors, PPAR-gamma activation
Downstream event: Increased, adipogenesis

Part of:
- PPARgamma activation leading to sarcomas in rats, mice, and hamsters (AOP 163)